Mitosis inhibitor protein kinase SWE1 (SWE1, YJL187C, UniProt P32944); also called Wee1 homolog

Organism: Saccharomyces cerevisiae S288C
EC: 2.7.11.1
General function: regulation of meiotic nuclear division
Specific function: Protein kinase that acts as a negative regulator of entry into mitosis (G2 to M transition) by phosphorylating and inhibiting the mitosis-promoting cyclin B-bound CDC28 at 'Tyr-19'. SWE1-mediated inhibition of CDC28 acts in a cell size or morphogenesis checkpoint to delay mitosis in response to defects in growth, actin organization or bud formation. Inhibits the activity of B-type cyclins in replication initiation strongly for CLB2, moderately for CLB3 and CLB4, and there is no apparent inhibition for CLB5 and CLB6, correlating with the normal expression timing of those cyclins. Hyperphosphorylation and degradation of SWE1 when all checkpoint requirement are met releases CLB2-CDC28 from inhibition and allows for progression through the cell cycle. SWE1-dependent CDC28 phosphorylation is also required for pachytene arrest upon activation of the recombination checkpoint during meiosis. Also involved in the regulation of nitrogen starvation- and short chain alcohol-induced filamentous growth, or filamentous differentiation in response to slowed DNA synthesis. Can act both on serines and on tyrosines.

Pathways:
Stress-activated signalling pathways: high osmolarity test 1 (PW002773)

Gene Ontology:
Function: cell division; protein phosphorylation; protein tyrosine kinase activity; mitotic nuclear division; regulation of cyclin-dependent protein serine/threonine kinase activity; G2/M transition of mitotic cell cycle; meiotic cell cycle; morphogenesis checkpoint; negative regulation of spindle pole body separation; positive regulation of sphingolipid biosynthetic process; re-entry into mitotic cell cycle; metal ion binding; regulation of meiotic nuclear division; ATP binding; nucleus; cellular bud neck; protein serine/threonine kinase activity